MNXR146081: Phospholipase A2 (phosphatidate, n-C16:0) (periplasm)

Reaction: hexadecanoate + 1-hexadecanoyl-sn-glycerol 3-phosphate = 1,2-dihexadecanoyl-sn-glycerol 3-phosphate + H2O
Not balanced or not checked.
EC numbers: 3.1.1.4 (phospholipase A2)

The same reaction in each source database:
- ModelSEED rxn09147 (Phospholipase A2 (phosphatidate, n-C16:0) (periplasm); PLIPA2A160pp; Phospholipase A2 (phosphatidate, n-C16:0)): H2O + 1,2-dihexadecanoyl-sn-glycerol 3-phosphate = H+ + Palmitate + 1-hexadecanoyl-sn-glycerol 3-phosphate
